A compound

## Properties
* Formula: C20H31N5O23P4R(R1)(C5H8O6PR)n

## Reactions
* S-Adenosyl-L-methionine + this compound + H+ <=> S-Adenosyl-L-homocysteine + m7G(5')pppR-mRNA (R03805, EC 2.1.1.56)
* GTP + (5')ppPur-mRNA <=> Diphosphate + this compound (R03828, EC 2.7.7.50)
* 5'-Triphospho-[mRNA] + GDP <=> Diphosphate + this compound (R11203, EC 2.7.7.88)

The compound described above: G(5')pppPur-mRNA
KEGG compound C02031
Also called: 5'-(5'-Triphosphoguanosine)-[mRNA]; Guanosine 5'-triphospho-mRNA

## Comment
* Generic compound in reaction hierarchy
* R1 = adenine or guanine base

## Cross-references
* PubChem: 5125
